MNXR119679: reaction in the MetaNetX namespace

Reaction: NH4(+) (MNXM729302) + H2O (WATER) = hydroxylamine (MNXM730229) + 2 e(-) (MNXM861)
Not balanced or not checked.
Compounds:
- NH4(+) (MNXM729302; chebi:28938), H4N, charge 1, SMILES [H][N+]([H])([H])[H]
- H2O (WATER; mnx:WATER), H2O, charge 0, SMILES [H]O[H]
- hydroxylamine (MNXM730229; chebi:15429), H3NO, charge 0, SMILES [H]ON([H])[H]
- e(-) (MNXM861; chebi:10545)

The same reaction in each source database:
- MetaCyc RXN-15861: hydroxylamine + 3 H+ + 2 E- => ammonium + H2O
- ModelSEED rxn40653: 3 H+ + Hydroxylamine + 2 e- = H2O + NH3
